Reaction: NADH + H(+) + keto-D-tagaturonate = L-galactonate + NAD(+)
Mass and charge balanced.
Compounds:
- NADH (MNXM10; chebi:57945), C21H27N7O14P2, charge -2, SMILES NC(=O)C1=CN([C@@H]2O[C@H](COP(=O)([O-])OP(=O)([O-])OC[C@H]3O[C@@H](N4C=NC5=C4N=CN=C5N)[C@H](O)[C@@H]3O)[C@@H](O)[C@H]2O)C=CC1
- H(+) (MNXM1; mnx:PROTON), H, charge 1, SMILES [H+]
- keto-D-tagaturonate (MNXM728348; chebi:17886), C6H9O7, charge -1, SMILES O=C([O-])[C@@H](O)[C@H](O)[C@H](O)C(=O)CO
- L-galactonate (MNXM636; chebi:53071), C6H11O7, charge -1, SMILES O=C([O-])[C@@H](O)[C@H](O)[C@H](O)[C@@H](O)CO
- NAD(+) (MNXM8; chebi:57540), C21H26N7O14P2, charge -1, SMILES NC(=O)C1=CC=C[N+]([C@@H]2O[C@H](COP(=O)([O-])OP(=O)([O-])OC[C@H]3O[C@@H](N4C=NC5=C4N=CN=C5N)[C@H](O)[C@@H]3O)[C@@H](O)[C@H]2O)=C1

The same reaction in each source database:
- MetaCyc: L-galactonate + NAD+ <=> D-tagaturonate + NADH + H+
- Rhea: L-galactonate + NAD(+) = keto-D-tagaturonate + NADH + H(+)
- ModelSEED: NAD + L-Galactonate = NADH + H+ + D-Tagaturonate

Names: RXN0-5229.c; L-galactonate oxidoreductase; L-galactonate 5-dehydrogenase
EC numbers: 1.1.1.414 (L-galactonate 5-dehydrogenase)
Source identifiers: MetaCyc RXN0-5229, Rhea 30183, ModelSEED rxn08575
MetaNetX MNXR153728
